Relations of Homo sapiens (R)-lipoyl-AMP(1-) in HumanCyc, through Pathway Commons
Pathway Commons derived these pairs by rule from the database's reactions. Any PMIDs belong to those reactions, and may not test the pair.

(R)-lipoyl-AMP(1-) is produced from (R)-lipoate.